MNXR183185: reaction in the MetaNetX namespace

Reaction: 6alpha-hydroxycastasterone (MNXM1372035) + Oxidized flavoprotein (MNXM729105) + H2O (WATER) = Reduced flavoprotein (MNXM728241) + 6-deoxocastasterone (MNXM735210) + O2 (MNXM735438)
Not balanced or not checked.
Compounds:
- 6alpha-hydroxycastasterone (MNXM1372035; chebi:20760), C28H50O5, charge 0, SMILES CC(C)[C@H](C)[C@@H](O)[C@H](O)[C@@H](C)[C@H]1CC[C@H]2[C@@H]3C[C@H](O)[C@H]4C[C@H](O)[C@H](O)C[C@]4(C)[C@H]3CC[C@]12C
- Oxidized flavoprotein (MNXM729105; seedM:cpd12264)
- H2O (WATER; mnx:WATER), H2O, charge 0, SMILES [H]O[H]
- Reduced flavoprotein (MNXM728241; seedM:cpd12238)
- 6-deoxocastasterone (MNXM735210; chebi:20712), C28H50O4, charge 0, SMILES CC(C)[C@H](C)[C@@H](O)[C@H](O)[C@@H](C)[C@H]1CC[C@H]2[C@@H]3CC[C@H]4C[C@H](O)[C@H](O)C[C@]4(C)[C@H]3CC[C@]12C
- O2 (MNXM735438; chebi:15379), O2, charge 0, SMILES O=O

The same reaction in each source database:
- ModelSEED rxn39808: O2 + Reduced flavoprotein + 6-Deoxocastasterone = H2O + Oxidized flavoprotein + 6alpha-Hydroxy-castasterone
